Curated chemical-gene interactions, Comparative Toxicogenomics Database
Organism: Rattus norvegicus

The compound results in decreased expression of protein:
- Amh (PMID 31475510)

The compound results in increased expression of protein:
- Lhb (PMID 31475510)

Interactions in context:
- SULT1A1 protein results in increased metabolism of the compound (PMID 25370010)

Compound: 5-hydroxymethylfurfural (MeSH C008046)
